MNXR157964: Abequosyltransferase man(a1-3)abe

Reaction: Periplasmic O antigen group O:1 3 19 repeat unit on undecaprenyl diphosphate carrier (MNXM1094350) + CDP-abequose (MNXM736337) = Periplasmic O antigen group O:XX repeat unit on undecaprenyl diphosphate carrier (MNXM1094351) + CDP (MNXM1102191)
Not balanced or not checked.

The same reaction in each source database:
- BiGG GTMAN13ABE (Abequosyltransferase man(a1-3)abe): CDP C9H12N3O11P2 + H+ + Periplasmic O antigen group O:XX repeat unit on undecaprenyl diphosphate carrier = CDP-abequose + Periplasmic O antigen group O:1 3 19 repeat unit on undecaprenyl diphosphate carrier
